Relations of Homo sapiens MIR1275 in Comparative Toxicogenomics Database, through Pathway Commons

MIR1275 is affected by 17beta-estradiol [PMID 22403704]; Benzo[k]fluoranthene [PMID 23993976]; Radon [PMID 23294299]; Silver [PMID 26551752]; amphotericin B [PMID 28534445]; arsenite(3-) [PMID 22728250]; benzo[a]pyrene [PMID 27901495]; bisphenol A [PMID 22403704]; cadmium atom [PMID 22562489]; chromium(6+) [PMID 35101437]; doxorubicin [PMID 26842497]; sodium arsenite [PMID 28972549, 29207610]; tetraphene [PMID 23993976]; valproic acid [PMID 29154799].